CD58: pathway-derived functional interactions
Reactome functional interaction network. Organism: Homo sapiens.

- CD58 is functionally linked, without direction, to [same complex, shared input] CD2.